Haiman2020 - Pyruvate Kinase Regulatory Model of Erythrocyte Glycolysis (BioModels MODEL2012150002): PYK fdp c activation
Organism: an unnamed organism
4 reactions.

1. pyk_R0-fdp binding
   D-Fructose 1,6-bisphosphate + PYK (pyk_R0_c) <=> PYK-fdp complex (pyk_R1_c)  (cytosol)

2. pyk_R1-fdp binding
   D-Fructose 1,6-bisphosphate + PYK-fdp complex (pyk_R1_c) <=> PYK-fdp complex (pyk_R2_c)  (cytosol)

3. pyk_R2-fdp binding
   D-Fructose 1,6-bisphosphate + PYK-fdp complex (pyk_R2_c) <=> PYK-fdp complex (pyk_R3_c)  (cytosol)

4. pyk_R3-fdp binding
   D-Fructose 1,6-bisphosphate + PYK-fdp complex (pyk_R3_c) <=> PYK-fdp complex (pyk_R4_c)  (cytosol)